Pathway figure: Receptor for activated C kinase 1 promotes cervical cancer lymph node metastasis via the glycolysis-dependent AKT/mTOR signaling
Paper: Receptor for activated C kinase 1 promotes cervical cancer lymph node metastasis via the glycolysis-dependent AKT/mTOR signaling. Lixiu Xu, et al. Int J Oncol. 2022 Jul;61(1):83. PMC9162043, F7
Possible Homo sapiens genes, matched automatically to the figure's text: RACK1, POU2F2, IGF1R, MTOR, HK2, LDHA
Possible Mus musculus genes, matched automatically to the figure's text: Rack1, Pou2f2, Igf1r, Mtor, Hk2, Ldha

Caption: Schematic illustration of the mechanisms by which the POU2F2/RACK1/IGF1R/AKT/mTOR pathway promotes cell lymph node metastasis dependent on glycolysis. RACK1, receptor for activated C kinase 1; IGF1R, insulin-like growth factor 1 receptor; POU2F2, POU class 2 homeobox 2; mTOR, mammalian target of rapamycin; HK2, hexokinase 2; LDHA, lactate dehydrogenase A; GLUT1, glucose transporter 1; PKM2, pyruvate kinase M2.
